The piRNA Pathway: Guardian of the Genome –A Fly’s Perspective
The piRNA Pathway: Guardian of the Genome –A Fly’s Perspective. Kirsten-André Senti, et al. Trends Genet. ;26(12):499-509. PMC4988489, Figure 2

Shown are representative examples of germline piRNA sources and targets originating from the 2nd chromosome (drawn at the top). Colored boxes show primary piRNA biogenesis from cluster 42AB (yellow), the adaptive module of the target dependent ping-pong amplification loop (red), expression and silencing of a typical active LTR-retrotransposon (Max-Element; blue) and the contribution of maternally inherited piRNAs (green). (yellow box) Cluster 42AB contains transposon fragments in both orientations and is bi-directionally transcribed. During primary piRNA biogenesis, cluster transcripts (red) presumably generate sense and antisense piRNAs. Unknown mechanisms parse the long piRNA precursor transcripts into shorter fragments that are loaded onto PIWI family proteins (Piwi, probably Aub and potentially AGO3). Piwi and Aub probably select RNA fragments with a 5’ Uridine (1U). Subsequently, the 3’ tail of pre-piRNAs are trimmed and 2’OH-methylated to generate mature piRNAs. piRISCs with antisense piRNAs are competent to silence sequence complementary transcripts of active transposons. Primary piRNA biogenesis in the germline is likely similar to the one in somatic cells. The blue box shows an active copy of the Max-Element (LTR-retrotransposon) and its transcribed sense transcript that is silenced by complementary piRISCs. The red box summarizes the ping-pong cycle. An Aub complexed piRNA (red) that is antisense to an active sense Max transcript (dark blue) guides slicing (scissors) of the transposon RNA, precisely 10nt downstream of its 5’ Uridine. The sliced Max transcript is predicted to be loaded onto AGO3 and typically has a profound bias for an Adenine at position 10 (10A). The AGO3 bound pre-piRNA is 3’ trimmed and 2’-OH methylated. This mature AGO3-piRNA complex in turn cleaves complementary cluster transcripts and triggers production of an Aub-loaded antisense piRNA, whose sequence is identical to the initiating piRNA. It is currently impossible to experimentally distinguish between Aub-piRNA complexes generated via primary piRNA biogenesis or via ping-pong. Weak ping-pong signatures exist between AGO3 and Piwi and could indicate that Piwi (besides primary biogenesis) also receives piRNAs via AGO3 mediated target slicing. (green box) At the end of oogenesis, mature Aub- and Piwi-piRNA complexes (to a lesser extent also AGO3) are efficiently loaded into the oocyte. Maternal Aub and to a lower extent also Piwi localize to the posterior pole of the mature egg, where the future germline will form. Maternal piRNAs might serve important roles in the starting phase of the pig-pong cycle.

Text mining of the figure suggests these Homo sapiens genes: ME1, AGO3, AGA
